Loss of CHP1 rewires glycerolipid metabolism in proliferating cells
CHP1 regulates compartmentalized glycerolipid synthesis by activating GPAT4. Xiphias Ge Zhu, et al. Mol Cell. ;74(1):45-58.e7. PMC6450717, F7

(A) Schematic depicting CHP1/GPAT4-catalyzed ER glycerolipid synthesis and the alternative peroxisomal pathway upon CHP1-GPAT4 loss. Under normal circumstances, CHP1 binds to and activates the major ER GPAT, (GPAT4), enabling the synthesis of membrane lipids and triacylglycerols at the endoplasmic reticulum. Upon CHP1 loss, peroxisomal GNPAT compensates for the loss of ER glycerolipid synthesis by generating acyl-DHAP, which in turn generates lysophosphatidic acid and glycerolipids.

Text mining of the figure suggests these Homo sapiens genes: GPAT4, ABCD3, GNPAT, CHP1, LPA, PC, TG
